# CDX1 (caudal type homeobox 1)

Organism: Homo sapiens
Source: CollecTRI
Content: signed transcription factor to target gene interactions collected from curated and text-mined resources

Activated targets (15):
- PTGS2 (prostaglandin-endoperoxide synthase 2): ExTRI, TRRUST; PMID 18775915, 21613300
- PSMB9 (proteasome 20S subunit beta 9): ExTRI, NTNU curated; PMID 10964750
- CDX1 (caudal type homeobox 1): ExTRI, NTNU curated; PMID 11997022, 12124393, 12242722, 15143193, 15677473, 18187048, 23382958
- DSC2 (desmocollin 2): DoRothEA-A, ExTRI, HTRI, NTNU curated, TRRUST; PMID 18819935
- ADA (adenosine deaminase): DoRothEA-A; PMID 15677472
- SLC5A8 (solute carrier family 5 member 8): ExTRI, GEREDB, NTNU curated; PMID 19900445
- B3GALT5 (beta-1,3-galactosyltransferase 5): ExTRI, GEREDB, NTNU curated; PMID 12855703
- PCNA (proliferating cell nuclear antigen): ExTRI, GEREDB, TRRUST; PMID 11743638
- VIL1 (villin 1): GEREDB, SIGNOR; PMID 19371634
- CLDN2 (claudin 2): ExTRI, NTNU curated, TFactS; PMID 11934881, 14751232
- CCL25 (C-C motif chemokine ligand 25): CytReg, ExTRI; PMID 16517733
- MUC2 (mucin 2, oligomeric mucus/gel-forming): ExTRI, NTNU curated; PMID 12559945, 14525978
- HOXB4 (homeobox B4): GEREDB; PMID 12399303
- PPARG (peroxisome proliferator activated receptor gamma): ExTRI, NTNU curated, TFactS, TRRUST; PMID 19059241
- KRT20 (keratin 20): ExTRI, NTNU curated, TRRUST; PMID 19188603

Repressed targets (3):
- CDX2 (caudal type homeobox 2): GEREDB, NTNU curated; PMID 18372917, 22849325
- CCND1 (cyclin D1): ExTRI, GEREDB; PMID 10660624, 14508520, 15215241
- MAFB (MAF bZIP transcription factor B): ExTRI, GEREDB; PMID 21098558

Targets with no sign in the literature, counted as activated by default (26):
- ANXA5 (annexin A5): ExTRI; PMID 11302520
- APC (APC regulator of Wnt signaling pathway): ExTRI; PMID 19900445
- BCL2 (BCL2 apoptosis regulator): ExTRI; PMID 10692454
- CALB1 (calbindin 1): ExTRI; PMID 18979632
- CDX4 (caudal type homeobox 4): ExTRI; PMID 20933081
- CLDN1 (claudin 1): ExTRI; PMID 22719836
- DLL1 (delta like canonical Notch ligand 1): ExTRI, NTNU curated; PMID 22015720
- FOXA2 (forkhead box A2): GEREDB; PMID 18234726
- GATA5 (GATA binding protein 5): GEREDB; PMID 18234726
- GPA33 (glycoprotein A33): ExTRI, GEREDB; PMID 18979632
- HDC (histidine decarboxylase): ExTRI; PMID 24415870
- HNF4A (hepatocyte nuclear factor 4 alpha): ExTRI; PMID 15215241
- HOXA9 (homeobox A9): GEREDB; PMID 15708563
- IAPP (islet amyloid polypeptide): ExTRI; PMID 15774940
- INS (insulin): ExTRI; PMID 18274620
- IRF2BP2 (interferon regulatory factor 2 binding protein 2): TRRUST; PMID 23185413
- NOX1 (NADPH oxidase 1): ExTRI; PMID 18005670
- POSTN (periostin): TRRUST; PMID 22215184
- RETNLB (resistin like beta): ExTRI; PMID 15576623
- RGN (regucalcin): ExTRI; PMID 18442420
- SI (sucrase-isomaltase): GEREDB; PMID 20133952
- SLC26A3 (solute carrier family 26 member 3): ExTRI; PMID 21494671
- TAP1 (transporter 1, ATP binding cassette subfamily B member): ExTRI, NTNU curated; PMID 10964750
- TBP (TATA-box binding protein): TRRUST; PMID 17158164
- VDR (vitamin D receptor): ExTRI; PMID 11450701
- WNT2 (Wnt family member 2): ExTRI; PMID 12242722
